Organism: Mus musculus

Receptors in cell-cell communication lists:
Mtnr1a (Melatonin receptor type 1A): listed by Baccin 2020, Cain 2020, LIANA mouse consensus, NicheNet v1, OmniPath ligrecextra, Skelly 2018; stimulation; other ligand; curators' verdict: not expressed; PMID 12943195
Mtnr1b (Melatonin receptor type 1B): listed by Baccin 2020, Cain 2020, LIANA mouse consensus, NicheNet v1; other ligand; curators' verdict: not expressed; PMID 12943195
Q3SXF8: listed by OmniPath ligrecextra; stimulation; PMID 12943195

Ligand: Aanat
Protein name: Serotonin N-acetyltransferase